Organism: Homo sapiens

Regulation collected from pathway and interaction resources:
- AR (Androgen receptor) regulates transcription of [this gene product] [HTRIdb; PMID 20610535]

Intercellular roles and location: intracellular

Target: FAM83C
Identifier: Q9BQN1
Protein name: Scaffolding CK1 anchoring protein C